MNXR167558: reaction in the MetaNetX namespace

Reaction: H(+) (MNXM1) + 1-octadecanoyl-sn-glycero-3-phosphate (MNXM734212) + choline (MNXM90) = 1-octadecanoyl-sn-glycero-3-phosphocholine (MNXM734086) + H2O (WATER)
Mass and charge balanced.
Compounds:
- H(+) (MNXM1; mnx:PROTON), H, charge 1, SMILES [H+]
- 1-octadecanoyl-sn-glycero-3-phosphate (MNXM734212; chebi:74565), C21H41O7P, charge -2, SMILES CCCCCCCCCCCCCCCCCC(=O)OC[C@@H](O)COP(=O)([O-])[O-]
- choline (MNXM90; chebi:15354), C5H14NO, charge 1, SMILES C[N+](C)(C)CCO
- 1-octadecanoyl-sn-glycero-3-phosphocholine (MNXM734086; chebi:73858), C26H54NO7P, charge 0, SMILES CCCCCCCCCCCCCCCCCC(=O)OC[C@@H](O)COP(=O)([O-])OCC[N+](C)(C)C
- H2O (WATER; mnx:WATER), H2O, charge 0, SMILES [H]O[H]

The same reaction in each source database:
- Rhea 38979: 1-octadecanoyl-sn-glycero-3-phosphocholine + H2O = 1-octadecanoyl-sn-glycero-3-phosphate + choline + H(+)
